Pathway: 7,8-dihydroneopterin triphosphate biosynthesis
Organism: Bartonella bacilliformis (strain ATCC 35685 / KC583 / Herrer 020/F12,63)

Class: Cofactor biosynthesis

Sub-pathway: 7,8-dihydroneopterin triphosphate from GTP
Step 1 of 1: GTP cyclohydrolase 1, gene folE (BARBAKC583_0644), UniProt A1USJ5, EC 3.5.4.16
  GTP + H2O = 7,8-dihydroneopterin 3'-triphosphate + formate + H(+) [RHEA:17473]
  Evidence for the pathway: by sequence model
